ERO1 (SGD:S000004599)
GO-CAM causal activity model. Organism: Saccharomyces cerevisiae S288C.

Annotated activities:
- ERO1 acts in protein folding in endoplasmic reticulum [mutant phenotype: PMID 9659913]
- ERO1 has thiol oxidase activity [direct assay: PMID 16407158]
Other statements:
- ERO1 (located in endoplasmic reticulum) [direct assay: PMID 9659914]